Pdgfra (MGI:MGI:97530)
Organism: Mus musculus
Type: Gene Ontology causal activity model

Annotated activities:
- Pdgfra acts causally upstream of or within platelet-derived growth factor receptor signaling pathway [mutant phenotype: PMID 17143286]
- Pdgfra acts causally upstream of or within cellular response to reactive oxygen species [sequence orthology: PMID 24190966]
- Pdgfra acts causally upstream of or within luteinization [mutant phenotype: PMID 19056881]
- Pdgfra acts causally upstream of or within Leydig cell differentiation [mutant phenotype: PMID 19056881]
- Pdgfra acts causally upstream of or within lung development (results in development of lung) [mutant phenotype: PMID 11803579]
- Pdgfra acts causally upstream of or within extracellular matrix organization (occurs in palatal shelf mesenchyme) [mutant phenotype: PMID 15543606]
- Pdgfra acts causally upstream of or within signal transduction involved in regulation of gene expression [direct assay: PMID 18462699]
- Pdgfra acts causally upstream of or within face morphogenesis [mutant phenotype: PMID 17143286]
- Pdgfra acts causally upstream of or within hematopoietic progenitor cell differentiation [mutant phenotype: PMID 24029230]
- Pdgfra acts causally upstream of or within white fat cell differentiation [mutant phenotype: PMID 28049691]
- Pdgfra acts causally upstream of or within estrogen metabolic process [genetic interaction: PMID 19056881]
- Pdgfra acts causally upstream of or within roof of mouth development (results in development of secondary palate) [mutant phenotype: PMID 17143286]
- Pdgfra acts causally upstream of or within female gonad development [genetic interaction: PMID 19056881]
- Pdgfra acts causally upstream of or within in utero embryonic development [mutant phenotype: PMID 10331973]
- Pdgfra acts causally upstream of or within male genitalia development [mutant phenotype: PMID 12651897]
- Pdgfra acts causally upstream of or within skeletal system morphogenesis [mutant phenotype: PMID 17143286]
- Pdgfra acts causally upstream of or within animal organ morphogenesis [mutant phenotype: PMID 10806482]
- Pdgfra acts causally upstream of or within cellular response to amino acid stimulus (occurs in liver) [direct assay: PMID 20548288]
- Pdgfra acts causally upstream of or within odontogenesis of dentin-containing tooth [mutant phenotype: PMID 15543606]
- Pdgfra acts causally upstream of or within adrenal gland development [genetic interaction: PMID 19056881]
- Pdgfra acts causally upstream of or within anatomical structure morphogenesis [mutant phenotype: PMID 15543606]
- Pdgfra has platelet-derived growth factor binding [direct assay: PMID 15372073]
- Pdgfra has protein kinase activity [sequence orthology: PMID 24190966]
- Pdgfra has protein-containing complex binding; input BBSome [direct assay: PMID 23160237]
Other statements:
- Pdgfra (located in cytoplasm) [direct assay: PMID 22027834]
- Pdgfra (located in external side of plasma membrane) [direct assay: PMID 17350578]
- Pdgfra (located in microvillus (part of intestinal epithelial cell)) [direct assay: PMID 23266329]
- Pdgfra (located in nucleus (part of embryo)) [direct assay: PMID 21146513]
- Pdgfra (part of protein-containing complex) [sequence orthology: PMID 24190966]